The DUF2339 (DUF2339) Family (TC 9.B.110)
=========================================

Transporter Classification Database family. Class 9: Incompletely Characterized Transport Systems; subclass 9.B: Putative transport proteins.

The DUF2339 family consists of numerous proteins with 18 - 27-TMSs with possible repeats. Some of these proteins show significant sequence similarity to proteins annotated as ABC transporters, but they do not show similar topologies. Moreover, few show sequence similarity to ABC porters in TCDB.